MNXR201592: reaction in the MetaNetX namespace

Reaction: a 6-(alpha-D-glucosaminyl)-1-(1,2-diacyl-sn-glycero-3-phospho)-1D-myo-inositol (MNXM1103956) [side 1] = a 6-(alpha-D-glucosaminyl)-1-(1,2-diacyl-sn-glycero-3-phospho)-1D-myo-inositol (MNXM1103956) [side 2]
Mass and charge balanced. Transport between compartments.
Compounds:
- a 6-(alpha-D-glucosaminyl)-1-(1,2-diacyl-sn-glycero-3-phospho)-1D-myo-inositol (MNXM1103956; chebi:57997), C17H28NO17P*2, charge 0, SMILES [*]C(=O)OC[C@H](COP(=O)([O-])O[C@@H]1[C@H](O)[C@H](O)[C@@H](O)[C@H](O)[C@H]1O[C@H]1O[C@H](CO)[C@@H](O)[C@H](O)[C@H]1[NH3+])OC([*])=O

The same reaction in each source database:
- Rhea 71491: a 6-(alpha-D-glucosaminyl)-1-(1,2-diacyl-sn-glycero-3-phospho)-1D-myo-inositol(in) = a 6-(alpha-D-glucosaminyl)-1-(1,2-diacyl-sn-glycero-3-phospho)-1D-myo-inositol(out)
